# MAZ (MYC associated zinc finger protein)

Organism: Homo sapiens
Source: CollecTRI
Content: signed transcription factor to target gene interactions collected from curated and text-mined resources

Activated targets (17):
- INS (insulin): ExTRI, GEREDB; PMID 1454839
- MMP14 (matrix metallopeptidase 14): ExTRI, TRRUST; PMID 15528467
- PPARG (peroxisome proliferator activated receptor gamma): ExTRI, GEREDB, NTNU curated; PMID 17902047, 19061500
- MMP9 (matrix metallopeptidase 9): ExTRI, GOA, TRRUST; PMID 16148153, 25487955
- TSG101 (tumor susceptibility 101): TRRUST; PMID 21556761
- MMP2 (matrix metallopeptidase 2): GOA; PMID 25487955
- SERPINB2 (serpin family B member 2): ExTRI, GEREDB; PMID 19074642
- MMP1 (matrix metallopeptidase 1): ExTRI, TRRUST; PMID 12528113, 16380175, 19028685
- VEGFA (vascular endothelial growth factor A): ExTRI, NTNU curated; PMID 17237427, 18836240, 21665940, 22415301, 23926105
- BCL2 (BCL2 apoptosis regulator): GOA; PMID 25487955
- ARHGDIG (Rho GDP dissociation inhibitor gamma): ExTRI, NTNU curated; PMID 22944911
- PDPN (podoplanin): GOA; PMID 25487955
- CDKN1A (cyclin dependent kinase inhibitor 1A): ExTRI, NTNU curated; PMID 15067082
- PTH (parathyroid hormone): ExTRI, GEREDB; PMID 12684688
- FGG (fibrinogen gamma chain): ExTRI, GEREDB, NTNU curated; PMID 10975860
- HRAS (HRas proto-oncogene, GTPase): ExTRI, TRRUST; PMID 21931711
- XIAP (X-linked inhibitor of apoptosis): GOA; PMID 25487955

Repressed targets (2):
- NOS3 (nitric oxide synthase 3): ExTRI, GEREDB; PMID 12684688
- MYB (MYB proto-oncogene, transcription factor): ExTRI, NTNU curated; PMID 18252774

Targets with no sign in the literature, counted as activated by default (29):
- HTR1A (5-hydroxytryptamine receptor 1A): TFactS, TRRUST; PMID 8626793
- RAG2 (recombination activating 2): ExTRI; PMID 15094381
- IL1B (interleukin 1 beta): ExTRI; PMID 17237427
- GATA4 (GATA binding protein 4): ExTRI; PMID 23239811
- MYC (MYC proto-oncogene, bHLH transcription factor): DoRothEA-A, ExTRI, NTNU curated; PMID 10383467, 10669750, 11527412, 1549358, 1567856, 21559684, 2721961, 7988563, 8355712, 8844723, 9294605
- MYH6 (myosin heavy chain 6): ExTRI; PMID 18710939
- CISH (cytokine inducible SH2 containing protein): ExTRI; PMID 18252774
- PTH1R (parathyroid hormone 1 receptor): ExTRI; PMID 11116210, 14765995
- CD4 (CD4 molecule): ExTRI, NTNU curated, TRRUST; PMID 7760814
- SP1 (Sp1 transcription factor): ExTRI; PMID 12684688
- RNASE2 (ribonuclease A family member 2): ExTRI, GEREDB; PMID 17927842
- PNMT (phenylethanolamine N-methyltransferase): ExTRI, NTNU curated; PMID 10085109, 14573768
- CKM (creatine kinase, M-type): ExTRI; PMID 18710939
- IAPP (islet amyloid polypeptide): ExTRI; PMID 1454839
- SP4 (Sp4 transcription factor): ExTRI; PMID 11245974
- PROX1 (prospero homeobox 1): GEREDB; PMID 18400094
- CLCNKA (chloride voltage-gated channel Ka): TRRUST; PMID 10982849, 11473619
- MAZ (MYC associated zinc finger protein): ExTRI; PMID 10092852, 12270922, 12684688, 16148153, 17237427
- PREB (prolactin regulatory element binding): ExTRI; PMID 15094381
- PDIK1L (PDLIM1 interacting kinase 1 like): ExTRI; PMID 10448092
- TG (thyroglobulin): ExTRI; PMID 18252774
- TAL1 (TAL bHLH transcription factor 1, erythroid differentiation factor): GEREDB; PMID 7632958
- TERT (telomerase reverse transcriptase): ExTRI; PMID 24074563
- SLC29A1 (solute carrier family 29 member 1 (Augustine blood group)): ExTRI, GEREDB; PMID 11027664
- GRIN1 (glutamate ionotropic receptor NMDA type subunit 1): ExTRI; PMID 12425938
- EFNB2 (ephrin B2): ExTRI; PMID 19883626
- PROS1 (protein S): ExTRI, GEREDB; PMID 14652633
- PRKCB (protein kinase C beta): ExTRI; PMID 10995778
- KRAS (KRas proto-oncogene, GTPase): ExTRI; PMID 23471001
